Caption: Tregs derived from the thymus called as tTregs, which constitutes the majority of Tregs in humans. They specifically express Helios, which is reported to be essential for the stability of Tregs. In contrast to tTregs, Tregs can also be generated in vitro from the naive CD4+ T cells, which are called as induced Tregs (iTregs), which do not express Helios. These two cell types also differ in terms of their metabolic regulations. iTregs mainly use fatty acid oxidation and have low levels of glycolysis. However, tTregs display higher glycolysis activity. In addition, the central metabolic regulatory pathway, mechanistic target of rapamycin (mTOR) signaling show differences in these cells. tTregs are dependent on the mechanistic target of rapamycin complex 1 and 2 (mTORC1 and mTORC2) activity for their functionality, unlike iTregs.
Paper: Immunometabolism – The Role of Branched-Chain Amino Acids. Berkay Yahsi, et al. Front Immunol. 2022;13:886822. PMC9259854, F1
Pathway figure: Immunometabolism – The Role of Branched-Chain Amino Acids
